RIG-I-like receptors: their regulation and roles in RNA sensing
RIG-I-like receptors: their regulation and roles in RNA sensing. Jan Rehwinkel, et al. Nat Rev Immunol. 2020 Mar 13 :1-15. PMC7094958, F4

The activities of retinoic acid-inducible gene I (RIG-I) and melanoma differentiation-associated protein 5 (MDA5) are regulated by interacting proteins that modulate their RNA-binding ability, oligomerization, tripartite motif-containing 25 (TRIM25)-mediated K63-linked ubiquitylation or subcellular localization. Furthermore, several cellular long non-coding RNAs (lncRNAs) and microRNAs (miRNAs) regulate RIG-I-mediated and MDA5-mediated innate immune signalling. Conceptually, these RNAs promote or diminish RIG-I-like receptor (RLR) signalling by regulating the gene expression of these sensors or regulatory proteins in the RLR pathway, or they modulate the activity of RLRs or TRIM25 through a direct physical interaction. CARD, caspase activation and recruitment domain; CTD, carboxy-terminal domain; CYLD, CYLD lysine 63 deubiquitinase; DDX60, DExD/H-box helicase 60; DHX15, DEAH-box helicase 15; dsRNA, double-stranded RNA; IKKε, IκB kinase-ε; IRF, interferon regulatory factor; ISG, interferon-stimulated gene; K48-(Ub)n, K48-linked ubiquitylation; K63-(Ub)n, K63-linked ubiquitylation; LGP2, laboratory of genetics and physiology 2; lncRNA, long non-coding RNA; MAVS, mitochondrial antiviral-signalling protein; NDR2, nuclear dbf2-related 2; NLRP12, NLR family pyrin domain-containing 12; OASL, oligoadenylate synthetase-like; P, phosphorylation; (P)PP, (tri)diphosphate; RNF, ring finger protein; SFPQ, splicing factor proline and glutamine rich; TBK1, TANK-binding kinase 1; Ub, ubiquitin; ZCCHC3, zinc finger CCHC-type-containing 3.

Text mining of the figure suggests these Homo sapiens genes: CTD, ZCCHC3, DDX60, DHX15, CYLD, OASL, RNF125, NLRP12, TRIM25, MAVS, TBK1, IRF3, IRF7, SFPQ, NEAT1
